alkylnitronates degradation (MetaCyc pathway)

4 reactions in ModelSEED biochemistry, ordered through shared intermediates.

1. O2 + Ethylnitronate <=> Acetaldehyde + Nitrite + Unspecified-Degradation-Products
  nitronate monooxygenase, rxn17393; EC 1.13.12.16
2. 3 NADH + 4 H+ + Nitrite => 2 H2O + 3 NAD + NH3
  NIRBD-RXN.c, rxn00568; EC 1.6.6.-, 1.7.1.15, 1.7.1.4
3. 3 NADPH + 4 H+ + Nitrite => 2 H2O + 3 NADP + NH3
  Nitrite reductase (NAD(P)H), rxn00569; EC 1.7.1.4
4. 4 H+ + Nitrite + 3 NADH-P-OR-NOP <=> 2 H2O + NH3 + 3 NAD-P-OR-NOP
  Nitrite reductase (NAD(P)H), rxn26394; EC 1.7.1.4

Classes: Degradation/Utilization/Assimilation-Other; Degradation/Utilization/Assimilation